rno-miR-378a-3p
Rattus norvegicus, miRTarBase

Content: experimentally tested microRNA to target interactions; genes are those of the organism named

Repressed targets with strong evidence (7):
- Ldha (lactate dehydrogenase A): Luciferase reporter assay, Mass spectrometry, qRT-PCR, Quantitative proteomic approach; PMID 24068033
- Gmppa (GDP-mannose pyrophosphorylase A): Luciferase reporter assay, Mass spectrometry, qRT-PCR, Quantitative proteomic approach; PMID 24068033
- Wnt10a (Wnt family member 10A): Immunofluorescence, Luciferase reporter assay, qRT-PCR, Western blot; PMID 27832641
- Igf1r (insulin-like growth factor 1 receptor): Luciferase reporter assay, Northern blot, qRT-PCR, Western blot (site AATAGGGCTCTTAAGTCCAGTA, AACAGGCCTCTTACATGATCTA); PMID 22367207
- Hspa5 (heat shock protein family A (Hsp70) member 5): Luciferase reporter assay, Mass spectrometry, qRT-PCR, Quantitative proteomic approach; PMID 24068033
- Actn4 (actinin alpha 4): Luciferase reporter assay, Mass spectrometry, qRT-PCR, Quantitative proteomic approach; PMID 24068033
- Ppia (peptidylprolyl isomerase A): Luciferase reporter assay, Mass spectrometry, qRT-PCR, Quantitative proteomic approach; PMID 24068033
